Operon: ldtE
Organism: Escherichia coli K-12 MG1655
Source: RegulonDB 14.5
Location: 1757721-1758725, reverse strand
Promoter sequences: the transcription start is the capital letter

Genes in order:
1. ldtE (b1678): L,D-transpeptidase LdtE

Transcription units:
- ldtE; activated by ppGpp. Weak evidence.
